Medicarpin biosynthesis in Medicago sativa (Alfalfa)

Class: Phytoalexin biosynthesis

Member: Isoflavone-7-O-methyltransferase 8, gene IOMT8, UniProt O24529, EC 2.1.1.150
  a 7-hydroxyisoflavone + S-adenosyl-L-methionine => a 7-methoxyisoflavone + S-adenosyl-L-homocysteine + H(+) [RHEA:17933] PMID:8951042
  Function: Transfers a methyl group to 7-hydroxyls of the isoflavones daidzein, genistein and 6,7,4'-trihydroxyisoflavone (PubMed:8951042). Can also methylate (+)6a-hydroxymaackiain with lower efficiency (PubMed:8951042).
  Evidence for the pathway: experimental (PMID:8951042)
Member: Isoflavone-7-O-methyltransferase 6, UniProt O22308, EC 2.1.1.150
  a 7-hydroxyisoflavone + S-adenosyl-L-methionine = a 7-methoxyisoflavone + S-adenosyl-L-homocysteine + H(+) [RHEA:17933]
  Function: Transfers a methyl group to 7-hydroxyls of the isoflavones daidzein, genistein and 6,7,4'-trihydroxyisoflavone. Can also methylate (+)6a-hydroxymaackiain with lower efficiency.
Member: Isoflavone-7-O-methyltransferase 9, UniProt O22309, EC 2.1.1.150
  a 7-hydroxyisoflavone + S-adenosyl-L-methionine = a 7-methoxyisoflavone + S-adenosyl-L-homocysteine + H(+) [RHEA:17933]
  Function: Transfers a methyl group to 7-hydroxyls of the isoflavones daidzein, genistein and 6,7,4'-trihydroxyisoflavone. Can also methylate (+)6a-hydroxymaackiain with lower efficiency.
